Endothelin pathways
Homo sapiens pathway, WikiPathways WP2197
Classified as: G protein mediated signaling pathway via Galphaq family; benign essential hypertension; smooth muscle cell; G protein mediated signaling pathway via Galphai family; hypertension; G protein mediated signaling pathway via Galphas family; calcium/calmodulin dependent signaling pathway; Ras superfamily mediated signaling pathway; blood vessel endothelial cell; endothelin signaling pathway

Endothelin-1 is a bicyclic 21 amino acid peptide, produced primarily in the endothelium. It is a potent stimulus of long-lasting and persistent vasoconstriction. It also has a role as a stimulus of inflammation, oxidative stress and cellular proliferation.

Proteins on this pathway have targeted assays available via the CPTAC Assay Portal

How the pathway is wired:
- Arachidonic acid => PGI2 (catalysed by COX2)
- PGI2 => PGI2
- PGI2 stimulates IP1 (PTGIR) [nucleus]
- Ca²⁺ [endoplasmic reticulum] -> Ca²⁺ channel [endoplasmic reticulum]
- Ca²⁺ [endoplasmic reticulum] -> IP3R [endoplasmic reticulum]
- Ca²⁺ channel [endoplasmic reticulum] -> Ca²⁺
- Ca²⁺ stimulates COX2
- Ca²⁺ stimulates eNOS (NOS3)
- Ca²⁺ stimulates EDHF
- K⁺ channel [nucleus] => K⁺ [nucleus]
- K⁺ [nucleus] -| Ca²⁺ channel [nucleus]
- Ca²⁺ channel [nucleus] -> Ca²⁺ [endoplasmic reticulum]
- Ca²⁺ [endoplasmic reticulum] -> PMCA [nucleus]
- Ca²⁺ [endoplasmic reticulum] -> SERCA (ATP2A2) [endoplasmic reticulum]
- PMCA [nucleus] -> Ca²⁺ [nucleus]
- SERCA (ATP2A2) [endoplasmic reticulum] -> Ca²⁺ [endoplasmic reticulum]
- IP3R [endoplasmic reticulum] binds Ca²⁺ [endoplasmic reticulum]
- IP3R [endoplasmic reticulum] -> Ca²⁺
- Ca²⁺ => Ca²⁺ channel
- Ca²⁺ channel => Ca²⁺
- L-Arginine cleaves NO (catalysed by eNOS (NOS3); this step cleaves Citrulline)
- NO -> NO
- NO -> NO [nucleus]
- NO [nucleus] -> NO [nucleus]
- NO [nucleus] stimulates sGC (GUCY1B2) [nucleus]
- GgQ (GNG13) stimulates PLCb (LOC105372522)
- PLCb (LOC105372522) catalyses PIP2
- PIP2 cleaves IP3
- PIP2 cleaves DAG
- IP3 binds IP3R [endoplasmic reticulum]
- DAG stimulates PKC (PRKCA)
- PKC (PRKCA) stimulates Ca²⁺ channel
- K⁺ => K⁺ channel [nucleus]
- GaQ (GNA15) [nucleus] stimulates PLCb (LOC105372522) [nucleus]
- PIP2 [nucleus] cleaves DAG [nucleus]
- PIP2 [nucleus] cleaves IP3 [nucleus] (catalysed by PLCb (LOC105372522) [nucleus])
- DAG [nucleus] stimulates PKC (PRKCA) [nucleus]
- PKC (PRKCA) [nucleus] stimulates RAF (RAF1) [nucleus]
- PKC (PRKCA) [nucleus] -| Cap (CNN1) [nucleus] (Inhibition by phosphorylation)
- RAF (RAF1) [nucleus] stimulates MEK (MAP2K1) [nucleus]
- MEK (MAP2K1) [nucleus] stimulates ERK1/2 (MAPK1) [nucleus]
- ERK1/2 (MAPK1) [nucleus] -| CAD [nucleus] (Inhibition by phosphorylation)
- IP3 [nucleus] binds IP3R [endoplasmic reticulum]
- (GaS (GNAS), GbS (GNB5), GgS (GNG13)) stimulates AC (ADCY10) [nucleus]
- ATP [nucleus] => cAMP [nucleus] (catalysed by AC (ADCY10) [nucleus])
- cAMP [nucleus] stimulates PKA (RIIAD1) [nucleus]
- PKA (RIIAD1) [nucleus] -| MLCK (MYLK) [nucleus] (inhibition by phosphorylation and thereby preventing association with CaM)
- MLCK (MYLK) [nucleus] stimulates MLC (MYL1) [nucleus] (stimulation by phosphorylation)
- CaM (CALM1) [nucleus] stimulates MLCK (MYLK) [nucleus] (also taking part, side not shown in the drawing: Ca²⁺ [endoplasmic reticulum])
- GTP [nucleus] => cGMP [nucleus] (catalysed by sGC (GUCY1B2) [nucleus])
- cGMP [nucleus] stimulates PMCA [nucleus]
- cGMP [nucleus] stimulates SERCA (ATP2A2) [endoplasmic reticulum]
- cGMP [nucleus] -| Ca²⁺ channel [nucleus]
- (GaI (GNAI1), GbI (GNB5), GgI (GNG13)) -| AC (ADCY10) [nucleus]
- GaS (GNAS) [nucleus] stimulates AC (ADCY10) [nucleus]
- Ca²⁺ => Ca²⁺ channel [nucleus]
- CGRP (CALCA) stimulates CRLR (CALCRL) [nucleus]
- K⁺ -> K⁺ (this step stimulates vesicle; dashed line)
- K⁺ -> K⁺ (dashed line)
- NPY stimulates Y1 (NPY1R) [nucleus]
- Pre-pro ET1 RNA [nucleus] -> Pre-pro ET1
- Pre-pro ET1 cleaves Big ET1 (catalysed by Furin-like protease)
- Big ET1 cleaves Endothelin 1 (EDN1) (catalysed by ECE (ECE1))
- Endothelin 1 (EDN1) -> Endothelin 1 (EDN1)
- Endothelin 1 (EDN1) stimulates EDNRB
- Endothelin 1 (EDN1) stimulates EDNRB [nucleus]
- Endothelin 1 (EDN1) stimulates EDNRA [nucleus]

Also drawn, without a connecting line: a adrenergic receptor (ADRA1A) [nucleus]; b adrenergic receptor (ADRB1) [nucleus]; RAMP1 [nucleus]; K⁺; CGRP (CALCA) [vesicle]; NPY [vesicle]

Members (33): RAMP1, NPY1R, CALCA, GUCY1B2, ATP2A2, RIIAD1, ADCY10, COX2, ADRA1A, NPY, CALCRL, PTGIR, NOS3, EDN1, ECE1, CNN1, PRKCA, GNA15, MYL1, MAP2K1, EDNRA, MYLK, MAPK1, EDNRB, RAF1, LOC105372522, CAD, CALM1, GNB5, GNG13, GNAS, ADRB1, GNAI1

Compounds: GTP, L-Arginine, K⁺, cGMP, NO, ATP, cAMP, Citrulline, Arachidonic acid, PGI2, IP3, DAG, Ca²⁺, PIP2

Diagram labels: Endothelial cell; Cellular growth and survival; Vasocontriction; Smooth muscle cell; Sensory motor nerve; Sympathic nerve
Notes on components:
- AC (ADCY10): adenylate cyclase
- IP1 (PTGIR): Prostaglandin I2 Receptor
- Cap (CNN1): Calponin; tonically inhibits the ATPase activity of myosin in smooth muscle
- MLC (MYL1): myosine light chain
- CAD: Calmodulin binding protein; tonically inhibits the ATPase activity of myosin in smoothe muscle; mediating factor for Ca²⁺ dependent inhibition of smooth muscle contraction